A KEGG ortholog group

## Functional classification
KEGG Orthology (KO) > Brite Hierarchies > Protein families: signaling and cellular processes > Transporters
Transporters > ABC transporters, prokaryotic type > Mineral and organic ion transporters > Putative thiamine transporter

Name of this ortholog: putative thiamine transport system permease protein
KEGG ortholog K05778
Symbol: ynjC

## Genes in model organisms
Escherichia coli K-12 MG1655: ynjC

## Cross-references
COG: COG4135
TC: 3.A.1.19.4

## References
Moussatova A et al. ATP-binding cassette transporters in Escherichia coli. Biochim Biophys Acta 1778:1757-71 (2008) doi:10.1016/j.bbamem.2008.06.009
